hsa-miR-8061
Homo sapiens, miRTarBase

Content: experimentally tested microRNA to target interactions; genes are those of the organism named

Weak evidence from HITS-CLIP, PMID 19536157 (4):
CDK13, LOXL2, PROSER2, SDR9C7

Weak evidence from HITS-CLIP, PMID 23313552 (2):
FZD6, ZFR

Weak evidence from HITS-CLIP, PMID 23824327 (11):
ANXA4, AQR, ARL6IP6, DAB2, FCF1, PPM1K, SH3TC2, STON2, TTC39B, USP22, ZYG11B

Weak evidence from HITS-CLIP, PMID 27418678 (5):
- PAX4 (paired box 4)
- KCNK2 (potassium two pore domain channel subfamily K member 2)
- ZNF774 (zinc finger protein 774)
- RAB40B (RAB40B, member RAS oncogene family)
- ARFGEF3 (ARFGEF family member 3)

Weak evidence from PAR-CLIP, PMID 20371350 (8):
- ALKBH5 (alkB homolog 5, RNA demethylase)
- APOOL (apolipoprotein O like)
- KLHL15 (kelch like family member 15)
- MRPL19 (mitochondrial ribosomal protein L19)
- PRKAG1 (protein kinase AMP-activated non-catalytic subunit gamma 1)
- TWF1 (twinfilin actin binding protein 1)
- YOD1 (YOD1 deubiquitinase)
- ZWINT (ZW10 interacting kinetochore protein)

Weak evidence from PAR-CLIP, PMID 21572407 (10):
- ASH1L (ASH1 like histone lysine methyltransferase)
- EPHA7 (EPH receptor A7)
- GDAP2 (ganglioside induced differentiation associated protein 2)
- GTF2E1 (general transcription factor IIE subunit 1)
- NAXD (NAD(P)HX dehydratase)
- PM20D2 (peptidase M20 domain containing 2)
- RPF2 (ribosome production factor 2 homolog)
- SLAIN2 (SLAIN family member 2)
- UBE2A (ubiquitin conjugating enzyme E2 A)
- VMA21 (vacuolar ATPase assembly factor VMA21)

Weak evidence from PAR-CLIP, PMID 22012620 (5):
SOX11 IKZF2 WSB2 PTPN4 POF1B

Weak evidence from PAR-CLIP, PMID 22100165 (4):
DENND5B ZNF74 PHEX ATP6V1G1

Weak evidence from PAR-CLIP, PMID 22291592 (1):
- POLI (DNA polymerase iota)

Weak evidence from PAR-CLIP, PMID 23446348 (6):
PTMA SRSF4 H3C13 FKBP14 H1-0 CREB1

Weak evidence from PAR-CLIP, PMID 23592263 (4):
RBPJ, RWDD2A, STK38, ZFP36L1

Weak evidence from PAR-CLIP, PMID 26701625 (3):
POLE3 CSNK1A1 ARL8A
